Organism: Pseudomonas syringae pv. tomato str. DC3000
Source: RegPrecise 3
Regulator type: Transcription factor
Regulation mode: repressor
Size: 2 genes in 1 operons
Method: comparative genomics reconstruction; positions are relative to the first gene's start codon

Regulated operons:
- vanA-vanB. Sites: CATGGATCCATT at -138 (score 4.6); TGTGGATCCATA at -42 (score 4.6). Genes: vanA (PSPTO2904): Vanillate O-demethylase oxygenase subunit (EC 1.14.13.82); vanB (PSPTO2905): Flavodoxin reductases (ferredoxin-NADPH reductases) family 1; Vanillate O-demethylase oxidoreductase (EC 1.14.13.-).

Regulon: VanR regulon
Biological process: Vanillate utilization
Effector: Vanillate
Regulator family: GntR/Others
Regulator locus tag: PSPTO2906
Regulog: VanR - Pseudomonadaceae
